Ligand: Serpina1a
Organism: Mus musculus
Protein name: Alpha-1-antitrypsin 1-1

Receptors in cell-cell communication lists:
1. Lrp1 (Prolow-density lipoprotein receptor-related protein 1): listed by Baccin 2020, Cain 2020, LIANA mouse consensus, NicheNet v1; ecm ligand; curators' verdict: correct
2. A0A0R4J0I9: listed by OmniPath ligrecextra; stimulation; PMID 8626456, 15131125
3. Sdc2 (Syndecan-2): listed by NicheNet v1; predicted